Pathway figure: Schematic illustration of vitamin D/VDR’s regulation on HIF-1A as well as IFNG and IL-1B in oral keratinocytes
Paper: Vitamin D/VDR signaling inhibits LPS-induced IFNγ and IL-1β in Oral epithelia by regulating hypoxia-inducible factor-1α signaling pathway. Xuejun Ge, et al. Cell Commun Signal. 2019;17:18. PMC6391768, F7
Automatic matches of the figure's words to Homo sapiens gene names (unchecked): TLR4, VHL, VDR, IFNG, IL1B

Caption: Schematic illustration of vitamin D/VDR’s regulation on HIF-1α as well as IFNγ and IL-1β in oral keratinocytes
